D-methionine transport system permease protein
KEGG ortholog K02072
Symbol: metI

## Pathways
  ABC transporters (map02010)

## Functional classification
  KEGG Orthology (KO) > Brite Hierarchies > Protein families: signaling and cellular processes > Transporters
  Transporters > ABC transporters, prokaryotic type > Phosphate and amino acid transporters > D-Methionine transporter

## Genes in model organisms
  Escherichia coli K-12 MG1655: metI
  Bacillus subtilis subsp. subtilis 168: metP
  Pseudomonas aeruginosa PAO1: PA2351, PA5504

## Cross-references
  COG: COG2011
  TC: 3.A.1.24

## References
  Merlin C et al. The Escherichia coli metD locus encodes an ABC transporter which includes Abc (MetN), YaeE (MetI), and YaeC (MetQ). J Bacteriol 184:5513-7 (2002) doi:10.1128/JB.184.19.5513-5517.2002
